DUMP biosynthesis in Psychrobacter sp. (strain PRwf-1)

Class: Pyrimidine metabolism

Sub-pathway: dUMP from dCTP (dUTP route)
Step 1 of 2: dCTP deaminase, gene dcd (PsycPRwf_1700), UniProt A5WG49, EC 3.5.4.13
  dCTP + H2O + H(+) = dUTP + NH4(+) [RHEA:22680]
  Function: Catalyzes the deamination of dCTP to dUTP.
  Evidence for the pathway: by sequence model
Step 2 of 2: Deoxyuridine 5'-triphosphate nucleotidohydrolase, gene dut (PsycPRwf_1826), UniProt A5WGH5, EC 3.6.1.23
  dUTP + H2O = dUMP + diphosphate + H(+) [RHEA:10248]
  Cofactors: Mg(2+)
  Evidence for the pathway: by sequence model
